1-docosanol (cpd24922) in ModelSEED biochemistry

formula C22H46O, charge 0, mass 326.0; SMILES CCCCCCCCCCCCCCCCCCCCCCO; InChIKey NOPFSRXAKWQILS-UHFFFAOYSA-N

Synonyms: behenic alcohol; behenyl alcohol; docosan-1-ol; docosyl alcohol; n-docosanol

MetaCyc CPD-7845

Formed in:
- docosane <=> 1-docosanol (rxn37832)
Consumed in:
- NADP + 1-docosanol <=> NADPH + H+ + docosanal (rxn36096, EC 1.1.1.71)
- NAD + 1-docosanol <=> NADH + H+ + docosanal (rxn36097, EC 1.1.1.71)
- O2 + 1-docosanol => H2O2 + docosanal (rxn37769)